# HutC regulon

Organism: Ralstonia eutropha JMP134
Source: RegPrecise 3
Regulator type: Transcription factor
Size: 15 genes in 4 operons
Method: comparative genomics reconstruction; positions are relative to the first gene's start codon

Regulated operons:
- hisX-hisY-hisZ-hutC. Sites: ACTCCTGTCTATACAGCAAC at -249 (score 5.4); TGACTTGTATATACAGGATT at -94 (score 5.7). Genes: hisX (Reut_A2720): Putative histidine ABC transporter, substrate binding protein; hisY (Reut_A2719): Putative histidine ABC transporter, permease protein; hisZ (Reut_A2718): Putative histidine ABC transporter, ATPase protein; hutC (Reut_A2717): Histidine utilization repressor, GntR family.
- hutU-hutH-hisT. Site: ATGCTTGTATATACAACACT at -94 (score 5.6). Genes: hutU (Reut_B5636): Urocanate hydratase (EC 4.2.1.49); hutH (Reut_B5637): Histidine ammonia-lyase (EC 4.3.1.3); hisT (Reut_B5638): Histidine transport protein (permease).
- hutH-hutU-hutD-hutI-hutF-hutG. Site: TAAGCTGTATAGACAGGAAC at -40 (score 5.6). Genes: hutH (Reut_A2716): Histidine ammonia-lyase (EC 4.3.1.3); hutU (Reut_A2715): Urocanate hydratase (EC 4.2.1.49); hutD (Reut_A2714): Conserved hypothetical protein related to histidine degradation; hutI (Reut_A2713): Imidazolonepropionase (EC 3.5.2.7); hutF (Reut_A2712): Formiminoglutamic iminohydrolase (EC 3.5.3.13); hutG (Reut_A2711): N-formylglutamate deformylase (EC 3.5.1.68).
- hutU-COG2814 (AraJ). Site: ATGCTTGTATATACAACACT at -94 (score 5.6). Genes: hutU (Reut_A0896): Urocanate hydratase (EC 4.2.1.49); COG2814 (AraJ) (Reut_A0897): Putative histidine permease, major facilitator superfamily.

Biological process: Histidine utilization
Effector: cis-Urocanic acid
Regulator family: GntR/Others
Regulator locus tag: Reut_A0895, Reut_A2717
Regulog: HutC - Ralstonia
